Regulated entity: GATA4
Type: protein
Organism: Homo sapiens
Identifier: P43694
Protein name: Transcription factor GATA-4

Curated causal relations that act on it:
1. CDK4 (Cyclin-dependent kinase 4) up-regulates the activity of GATA4 by phosphorylation at Ser160 (GFAGSYSsPYPAYMA).
  Evidence (PMID 25241353; Homo sapiens): In addition, we have shown that CDK4 can enhance cardiogenic activity of GATA4 (XREF_FIG). The physical and functional interactions between GATA4 and Cyclin D2 depend on phosphorylation of Ser 160 of GATA4, which can be mediated in vitro by CDK4.
2. PKA (protein family: PRKACA, PRKACG, PRKACB) up-regulates the activity of GATA4 by phosphorylation at Ser262 (IKPQRRLsASRRVGL).
  Evidence (PMID 16109788; Homo sapiens, MCF-7 cell): PKA-mediated phosphorylation increases the interaction between GATA3 and LRH-1 and the requirement for PKA in aromatase PII promoter stimulation involves at least three specific amino acid residues: GATA3 Ser308, GATA4 Ser261, and LRH-1 Ser469.
3. HYDIN (Axonemal central pair apparatus protein HYDIN) increases the expression of GATA4 by transcriptional regulation.
  Evidence (PMID 32376282; Homo sapiens, embryonic stem cell): HYDIN promotes expression of Gata4 in cardiomyocyte differentiation. HYDIN functions as a positive regulator of human cardiomyocyte differentiation and promotes expression of cardiac contractile genes in hESC cells. This is mediated through GATA4, a critical transcription factor in heart development. Cardiac-specific Hydin knockdown in vivo leads to Gata4 downregulation and enhanced atrial septal defect (ASD) risk in mice. GATA4 is a fundamental TF in embryonic heart development and cardiac differentiation, and reduction in GATA4 function results in a diverse range of CHDs
4. NKX2-5 (Homeobox protein Nkx-2.5) increases the expression of GATA4 by transcriptional regulation (indirect).
  Evidence (PMID 19479054; Homo sapiens): Using antisense inhibition we disrupted the expression of NKX2-5 and studied changes in expression of cardiac-associated genes. Down-regulation of NKX2-5 resulted in increased beta-catenin while GATA4 was decreased. We demonstrated that this regulation was conferred by binding of NKX2-5 to specific elements (NKEs) in the promoter region of the beta-catenin and GATA4 genes. Using promoter-luciferase reporter assay combined with mutational analysis of the NKEs we demonstrated that the identified NKX2-5 binding sites were essential for the suppression of beta-catenin, and upregulation of GATA4 by NKX2-5.
5. JARID2 (Protein Jumonji) down-regulates the activity of GATA4 by binding.
  Evidence (PMID 15542826; Rattus norvegicus, cardiomyocyte cell line): JMJ physically associates with Nkx2.5 and GATA4 in vitro and in vivo as determined by glutathione S-transferase pull-down and immunoprecipitation assays. we show that JMJ represses ANF gene expression by inhibiting transcriptional activities of Nkx2.5 and GATA4.
6. ZFPM2 (Zinc finger protein ZFPM2) down-regulates the activity of GATA4 by binding.
  Evidence (PMID 9927675; Mus musculus, NIH-3T3 cell): FOG-2 associates physically with the N-terminal zinc finger of GATA-4 both in vitro and in vivo. This interaction appears to modulate specifically the transcriptional activity of GATA-4 because overexpression of FOG-2 in both NIH 3T3 cells and primary rat cardiomyocytes represses GATA-4-dependent transcription from multiple cardiac-restricted promoters.
7. CDK4 (Cyclin-dependent kinase 4) destabilizes GATA4 by phosphorylation at Ser105 (AYTPPPVsPRFSFPG).
  Evidence (PMID 21447557; Homo sapiens, HeLa cell): Finally, CDK4 phosphorylated GATA4 directly, which promoted the degradation of GATA4 in cultured cells.
8. ATRX (Chromatin remodeler ATRX) represses the expression of GATA4 by transcriptional regulation (indirect).
  Evidence (PMID 22021382; Drosophila melanogaster, somatic embryo; 1): XNP/dATRX physically interacts with DREF. our results show that DREF is required for the proper expression of pnr and that XNP/dATRX binds to DREF at the DRE sites, resulting in the repression of pnr gene expression.
9. NANOG (Homeobox protein NANOG) represses the expression of GATA4 by transcriptional regulation (indirect).
  Evidence (PMID 22795133; Homo sapiens, mesenchymal stem cell): Knockdown of Oct4 or Nanog induced an increase in the expression of Pax6, Gata4, Gata6, Sox17, and FoxA2 in E, H, and p21KD MSCs ( Figure 3F and Figure S2D)
  Evidence (PMID 15983365; Homo sapiens, embryonic stem cell, embryonic carcinoma cell): Transfection of NANOG-specific small interfering RNAs reduced levels of NANOG transcript and protein and induced activation of the extraembryonic endoderm-associated genes GATA4, GATA6, LAMININ B1, and AFP as well as upregulation of trophectoderm-associated genes CDX2, GATA2, hCG-alpha, and hCG-beta.
10. POU5F1 (POU domain, class 5, transcription factor 1) represses the expression of GATA4 by transcriptional regulation (indirect).
  Evidence (PMID 22795133; Homo sapiens): Knockdown of Oct4 or Nanog induced an increase in the expression of Pax6, Gata4, Gata6, Sox17, and FoxA2 in E, H, and p21KD MSCs ( Figure 3F and Figure S2D)
11. ZBED1 (E3 SUMO-protein ligase ZBED1) represses the expression of GATA4 by transcriptional regulation (indirect).
  Evidence (PMID 22021382; Drosophila melanogaster, somatic embryo; 1): XNP/dATRX physically interacts with DREF. our results show that DREF is required for the proper expression of pnr and that XNP/dATRX binds to DREF at the DRE sites, resulting in the repression of pnr gene expression.